Target: STARD3NL
Organism: Homo sapiens
Identifier: O95772
Protein name: STARD3 N-terminal-like protein

Regulation collected from pathway and interaction resources:
1. CSNK2A1 (Casein kinase II subunit alpha) acts on STARD3NL [PhosphoSite; PMID 12393907]
2. PRKCA (Protein kinase C alpha type) acts on STARD3NL [PhosphoSite; PMID 12393907]
3. AR (Androgen receptor) regulates transcription of STARD3NL [HTRIdb; PMID 20610535]
4. FOXP3 (Forkhead box protein P3) regulates transcription of STARD3NL [HTRIdb; PMID 20554955]
5. Phosphorylation at Ser21 by PRKCA [KEA; PMID 12393907]
6. Phosphorylation at Ser96 by CSNK2A1 [KEA; PMID 12393907]
7. Phosphorylation at Ser193 by PRKCA [KEA; PMID 12393907]
8. Phosphorylation at Ser210 by CSNK2A1 [KEA; PMID 12393907]
9. Phosphorylation at Ser227 by PRKCA [KEA; PMID 12393907]
10. Binding partners, no direction known: MOSPD2 [ELM, IntAct; PMID 24105263, 29858488]; VAPA [ELM, LMPID, Lit-BM-17; PMID 24105263, 29858488]

Intercellular roles and location: intracellular, transmembrane